Organism: Mus musculus
Source: PhosphoSitePlus regulatory sites

Modified sites with a known effect (4):
- S62 phosphorylation: LTQYHGGsLPNVSQL | domain TORC_N | function: molecular association, regulation | process: transcription, inhibited | protein binding: 14-3-3 beta (induced) | note: inhibits nuclear localization | PMID 23033494
- S162 phosphorylation: SALNRTNsDSALHTS | domain TORC_M | function: molecular association, regulation | process: transcription, inhibited | protein binding: 14-3-3 beta (induced) | note: inhibits nuclear localization | PMID 23033494
- S329 phosphorylation: SGLQSSRsNPSIQAT | function: molecular association, regulation | process: transcription, inhibited | protein binding: 14-3-3 beta (induced) | note: inhibits nuclear localization | PMID 23033494
- S370 phosphorylation: SLRLFSLsNPSLSTT | function: molecular association, regulation; activity, inhibited | process: transcription, inhibited | protein binding: 14-3-3 beta (induced) | note: inhibits nuclear localization; Dasatinib and bosutinib induce IL-10 production and induced transcription | PMID 23033494; 25114223

Protein: Crtc3 (CREB regulated transcription coactivator 3)
Protein type: Transcription, coactivator/corepressor
UniProt: Q91X84
